Relations of Homo sapiens OLA1 in PhosphoSitePlus, through Pathway Commons

OLA1 has its phosphorylation controlled by NEK2 [PMID 37481721].